Pathway figure: Schematic model of the PI3K signaling pathway involved in the regulation of a broad range of cellular activities in both immune system and cancer
Paper: PI3K Functions in Cancer Progression, Anticancer Immunity and Immune Evasion by Tumors. Francesco Dituri, et al. Clin Dev Immunol. 2011;2011:947858. PMC3199188, F1
Possible Homo sapiens genes, matched automatically to the figure's text: PIK3R3, PIK3R4, PIK3R5, PIK3CD, PIK3CG, APCS, PIK3CA, PIK3CB, PIK3R6
